Relations of Homo sapiens HDAC9 in PhosphoSitePlus, through Pathway Commons

HDAC9 has its phosphorylation controlled by CAMK1 [PMID 20068231, 20188095, 20363803, 21406692, 21983960, 23312004 and 7 more]; PKN1 [PMID 20188095].